Pro-neuregulin-2, membrane-bound isoform (NRG2, UniProt O14511)

Organism: Homo sapiens

Regulation:
Receptor tyrosine-protein kinase erbB-2 activates (+) Pro-neuregulin-2, membrane-bound isoform

Function:
Direct ligand for ERBB3 and ERBB4 tyrosine kinase receptors. Concomitantly recruits ERBB1 and ERBB2 coreceptors, resulting in ligand-stimulated tyrosine phosphorylation and activation of the ERBB receptors. May also promote the heterodimerization with the EGF receptor.